Type: protein
Organism: Homo sapiens

Curated causal relations that act on it:
Ub:E2 (complex: E2 conjugating enzyme, Ubiquitin) up-regulates the activity of [this protein] by ubiquitination.
  Evidence (PMID 34199813; Homo sapiens): The ubiquitination process is mediated sequentially by three classes of enzymes consisting of a Ub-activating enzyme E1, a Ub-conjugating enzyme E2, and a Ub ligase E3. Ub is first activated by E1 in an adenosine 5′-triphosphate (ATP)-dependent manner t

Regulated entity: ANAPC11
Identifier: Q9NYG5
Protein name: Anaphase-promoting complex subunit 11